A KEGG ortholog group

Pathways:
  MAPK signaling pathway - yeast (map04011)

Functional classification:
  KEGG Orthology (KO) > Brite Hierarchies > Protein families: metabolism > Protein phosphatases and associated proteins
  Enzymes > 3. Hydrolases > 3.1  Acting on ester bonds > 3.1.3  Phosphoric-monoester hydrolases > 3.1.3.48  protein-tyrosine-phosphatase
  Protein phosphatases and associated proteins > Protein tyrosine phosphatases (PTPs) > Class I PTPs (Dual specificity phosphatases) > MAPK phosphatases

Name of this ortholog: dual-specificity protein phosphatase SDP1
KEGG ortholog K19812
Symbol: SDP1
EC: 3.1.3.48

Genes in model organisms:
  Saccharomyces cerevisiae (budding yeast): SDP1

Cross-references:
  COG: COG2453
  GO: 0004725

References:
  Collister M et al. YIL113w encodes a functional dual-specificity protein phosphatase which specifically interacts with and inactivates the Slt2/Mpk1p MAP kinase in S. cerevisiae. FEBS Lett 527:186-92 (2002) doi:10.1016/S0014-5793(02)03220-9
